7-deoxycylindrospermopsin (cpd38451) in ModelSEED biochemistry

formula C15H21N5O6S, charge 0; SMILES C[C@H]1[C@@H](OS(=O)(=O)[O-])C[C@@H]2C[C@H](Cc3cc(=O)[nH]c(=O)[nH]3)[NH+]=C3NC[C@H]1N32; InChIKey UQRKOHUZCZBNCN-GATYQTQLSA-N

MetaCyc CPD-22143; ChEBI 143706

Consumed in:
- O2 + 2-Oxoglutarate + 7-deoxycylindrospermopsin => CO2 + Succinate + Cylindrospermopsin (rxn49221)
- O2 + 2-Oxoglutarate + 7-deoxycylindrospermopsin => CO2 + Succinate + 7-epi-cylindrospermopsin (rxn55093)
- Adenosine 3-5-bisphosphate + H+ + 7-deoxycylindrospermopsin => 3-phosphoadenylylsulfate + desulfo-7-deoxycylindrospermopsin (rxn60640)